OMP Cytochrome C (Ox) (cpd49022) in ModelSEED biochemistry

formula FeR, charge -1

Formed in:
- H+ + Cytochrome c3+ + OMP Cytochrome C (Red) <=> Cytochrome c2+ + OMP Cytochrome C (Ox) (rxn60858)
Consumed in:
- Fe+2 [outside] + OMP Cytochrome C (Ox) [inside] <=> Fe+3 [outside] + OMP Cytochrome C (Red) [inside] (rxn60857)